Cooling2007_IP3transients_CardiacMyocyte (BioModels BIOMD0000000400)

Organism: Mus musculus
Publication: PMID 17693463
Annotated as: GO:0003300, GO:0048016, GO:0003015

This a model from the article:
Modeling hypertrophic IP3 transients in the cardiac myocyte.
Cooling M, Hunter P, Crampin EJ. Biophys J2007 Nov 15;93(10):3421-33 17693463,
Abstract:
Cardiac hypertrophy is a known risk factor for heart disease, and at the cellular level is caused by a complex interaction of signal transduction pathways. The IP3-calcineurin pathway plays an important role in stimulating the transcription factor NFAT which binds to DNA cooperatively with other hypertrophic transcription factors. Using available kinetic data, we construct a mathematical model of the IP3 signal production system after stimulation by a hypertrophic alpha-adrenergic agonist (endothelin-1) in the mouse atrial cardiac myocyte. We use a global sensitivity analysis to identify key controlling parameters with respect to the resultant IP3 transient, including the phosphorylation of cell-membrane receptors, the ligand strength and binding kinetics to precoupled (with G(alpha)GDP) receptor, and the kinetics associated with precoupling the receptors. We show that the kinetics associated with the receptor system contribute to the behavior of the system to a great extent, with precoupled receptors driving the response to extracellular ligand. Finally, by reparameterizing for a second hypertrophic alpha-adrenergic agonist, angiotensin-II, we show that differences in key receptor kinetic and membrane density parameters are sufficient to explain different observed IP3 transients in essentially the same pathway.
This model was taken from the CellML repository and automatically converted to SBML.
The original model was:
Cooling M, Hunter P, Crampin EJ. (2007) - version02
The original CellML model was created by:
Cooling, Mike,
The University of Auckland
The Bioengineering Institute

Compartments: Compartment (size 1) GO:0005623

Species
- Gd: initial 10000; CHEBI:17552; UniProt P27600 Gna12
- Gt: initial 0; CHEBI:15996; UniProt P27600 Gna12
- R: initial 13.9; UniProt P35412 Gpr12
- Rl: initial 0; UniProt P35412 Gpr12
- Rg: initial 5.06; CHEBI:17552; UniProt P35412 Gpr12; UniProt P27600 Gna12
- Rlg: initial 0; CHEBI:17552; UniProt P35412 Gpr12; UniProt P27600 Gna12
- Rlgp: initial 0; CHEBI:17552; UniProt P35412 Gpr12; UniProt P27600 Gna12
- IP3: initial 0.015; UniProt Q8R071 Itpka
- Pc: initial 9.09; CHEBI:29108; UniProt Q9Z1B3 Plcb1
- Pcg: initial 0; CHEBI:29108; CHEBI:15996; UniProt Q9Z1B3 Plcb1; UniProt P27600 Gna12
- P: initial 90.9; UniProt Q9Z1B3 Plcb1
- Pg: initial 0; CHEBI:15996; UniProt Q9Z1B3 Plcb1; UniProt P27600 Gna12
- Ca: initial 0.1; CHEBI:29108

Rules and equations
- d(P)/dt = J13 - (J9 + J8)
- d(Pg)/dt = J9 - (J11 + J13)
- d(Pc)/dt = J8 + J12 - J10
- d(Pcg)/dt = J10 + J11 - J12
- d(IP3)/dt = Cpc * (J14 + J15) - J16
- d(Gd)/dt = J7 + J13 + J12 - (J2 + J3)
- d(Gt)/dt = J6 - (J7 + J9 + J10)
- d(Ca)/dt = Cpc * (-1) * (J8 + J11)
- d(R)/dt = (-1) * (J1 + J2)
- d(Rl)/dt = J1 + J6 - J3
- d(Rg)/dt = J2 - J4
- d(Rlgp)/dt = J5
- d(Rlg)/dt = J3 - J5 + J4 - J6
- Cc = 1 / (Vc * 602.2)
- Cp = 1 / (Vc * Rpc)
- Cpc = Cc / Cp
- J13 = kf13 * Pg
- J12 = kf12 * Pcg
- kr11 = kf11 * Kd11
- J11 = kf11 * Pg * Ca - kr11 * Pcg
- J10 = kf10 * Pc * Gt - kr10 * Pcg
- J8 = kf8 * P * Ca - kr8 * Pc
- J9 = kf9 * P * Gt - kr9 * Pg
- J16 = kf16 * IP3
- J14 = kf14 * Pc * PIP2 / (Km14 / Cpc + PIP2)
- J15 = kf15 * Pcg * PIP2 / (Km15 / Cpc + PIP2)
- J7 = kf7 * Gt
- L = {Ls / (1 + exp((-80) * (time - ts - 0.05))) if time < ts + 0.15 and time >= ts; Ls if time >= ts + 0.15; otherwise 0}
- kr1 = kf1 * Kd1
- J1 = kf1 * R * L - kr1 * Rl
- kr2 = kf2 * Kd2
- J2 = kf2 * R * Gd - kr2 * Rg
- J3 = kf3 * Rl * Gd - kr3 * Rlg
- kr4 = kf4 * Kd4
- J4 = kf4 * L * Rg - kr4 * Rlg
- J5 = kf5 * Rlg
- J6 = kf6 * Rlg

Parameters
Ls = 0.1; ts = 30; PIP2 = 4000; kf1 = 0.0003; Kd1 = 3e-05; kf2 = 0.000275; Kd2 = 27500; kf3 = 1; kr3 = 0.001; kf4 = 0.3; Kd4 = 3e-05; kf5 = 0.0004
kf6 = 1; kf7 = 0.15; kf8 = 0.0167; kr8 = 0.0167; kf9 = 0.0042; kr9 = 1; kf10 = 0.042; kr10 = 1; kf11 = 0.0334; Kd11 = 0.1; kf12 = 6; kf13 = 6
kf14 = 0.444; Km14 = 19.8; kf15 = 3.8; Km15 = 5; kf16 = 1.25; Vc = 2550; Rpc = 4.61